NAcMur-Peptide-NAcGlc-Undecaprenols (cpd27645) in ModelSEED biochemistry

formula C94H152N8O26P2R, charge -3; SMILES *C([NH3+])CCC[C@H](NC(=O)CC[C@@H](NC(=O)[C@H](C)NC(=O)[C@@H](C)O[C@@H]1[C@@H](NC(C)=O)[C@@H](OP(=O)([O-])OP(=O)([O-])OC/C=C(/C)CC/C=C(/C)CC/C=C(/C)CC/C=C(/C)CC/C=C(/C)CC/C=C(/C)CC/C=C(/C)CC/C=C(/C)CC/C=C(\C)CC/C=C(\C)CCC=C(C)C)O[C@H](CO)[C@H]1O[C@@H]1O[C@H](CO)[C@@H](O)[C@H](O)[C@H]1NC(C)=O)C(=O)[O-])C(=O)N[C@H](C)C(=O)N[C@H](C)C(=O)[O-]

Synonyms: Und-PP-[beta-D-GlcNAc-(1->4)]-MurNAc-(peptide); a GlcNAc-(1->4)-MurNAc-pentapeptide-diphosphoundecaprenol; a beta-D-GlcNAc-(1->4)-N-acetylmuramoyl-(pentapeptide)-PP-Und; a lipid II; an Und-PP-[beta-D-GlcNAc-(1->4)]-N-acetylmuramoyl-(pentapeptide); an undecaprenyldiphospho-4-O-(N-acetyl-beta-D-glucosaminyl)-3-O-peptidyl-alpha-N-acetylmuramate; an undecaprenyldiphospho-N-acetyl-(N-acetylglucosaminyl)muramoyl peptide

MetaCyc NAcMur-5Peptide-NAcGlc-Undecaprenols, NAcMur-Peptide-NAcGlc-Undecaprenols

Formed in:
- UDP-N-acetylglucosamine + NAcMur-Peptide-Undecaprenols <=> UDP + H+ + NAcMur-Peptide-NAcGlc-Undecaprenols (rxn28488, EC 2.4.1.227)
- Peptidoglycan-dimer <=> NAcMur-Peptide-NAcGlc-Undecaprenols + GlcNAc-1-6-anhydro-MurNAc-pentapeptide (rxn44313)
- H+ [outside] + NAcMur-Peptide-NAcGlc-Undecaprenols [inside] <=> H+ [inside] + NAcMur-Peptide-NAcGlc-Undecaprenols [outside] (rxn58684)
Consumed in:
- H2O + NAcMur-Peptide-NAcGlc-Undecaprenols <=> D-Alanine + NAcMur-4Peptide-NAcGlc-Undecaprenols (rxn18060, EC 3.4.16.4)
- NAcMur-Peptide-NAcGlc-Undecaprenols <=> Bactoprenyl diphosphate (rxn42543)
- H2O + NAcMur-Peptide-NAcGlc-Undecaprenols + Teichoic-Acid <=> 2 H+ + Bactoprenyl diphosphate + di-trans,poly-cis-Undecaprenyl phosphate + Teichoic-Peptidoglycan-Complex (rxn46768)
- H2O + NAcMur-Peptide-NAcGlc-Undecaprenols <=> ditrans,octacis-undecaprenyldiphospho-N-acetyl-(N-acetylglucosaminyl)muramate + CPD-17583 (rxn58300)